Reaction: L-leucine + floxuridine = 3'-L-Leucyl-floxuridine + H2O
Not balanced or not checked.
Compounds:
- L-leucine (MNXM1106761; chebi:57427), C6H13NO2, charge 0, SMILES CC(C)C[C@H]([NH3+])C(=O)[O-]
- floxuridine (MNXM6122; chebi:60761), C9H11FN2O5, charge 0, SMILES O=C1NC(=O)N([C@H]2C[C@H](O)[C@@H](CO)O2)C=C1F
- 3'-L-Leucyl-floxuridine (MNXM166057; sabiorkM:27703)
- H2O (WATER; mnx:WATER), H2O, charge 0, SMILES [H]O[H]

The same reaction in each source database:
- SABIO-RK: H2O + 3'-L-Leucyl-floxuridine = L-Leucine + 5-Fluorodeoxyuridine

Names: carboxylesterase
EC numbers: 3.1.1.1 (carboxylesterase)
Source identifiers: SABIO-RK 12413
MetaNetX MNXR131303
